Organism: Eubacterium eligens ATCC 27750
Source: RegPrecise 3
Regulator type: RNA regulatory element
Size: 1 genes in 1 operons
Method: comparative genomics reconstruction; positions are relative to the first gene's start codon

Regulated operons:
Operon thiC
  Element: TATATTTGCAGGGGA... at -159 (score 48.8)
  thiC (EUBELI_00711): Thiamin biosynthesis protein ThiC

Regulon: TPP regulon
Biological process: Thiamine biosynthesis
Effector: Thiamine pyrophosphate
Regulator family: RF00059
Regulog: TPP - Clostridia-3
